Pathway figure: Interaction networks of mRNA–miRNA and mRNA–TF
Paper: Identification and Validation of Pyroptosis-Associated Gene Signature in Primary Sjögren's Syndrome. Yijun Dai, et al. Mediators Inflamm. 2025;2025(NA). PMC12513781, F6
Possible Homo sapiens genes, matched automatically to the figure's text: IFI16, IRF2, TNF, BRD2, BCOR, NFIC, CREBBP, ARNT, RXRG, EP300, RAD21, FOXP2, POU2F2, HNF4G, ELK3, SMC3, MAX, CDK9, ZNF263, TFAP2C, JUND, FOS, GABPA, MNDA, PECAM1, IRF7, MPEG1, CRTAC1, AIM2, PYDC1
Possible Mus musculus genes, matched automatically to the figure's text: Irf2, Tnf, Brd2, Bcor, Nfic, Crebbp, Arnt, Rxrg, Ep300, Rad21, Foxp2, Pou2f2, Hnf4g, Elk3, Smc3, tch, pr, Max, Cdk9, Tfap2c, Jund, Fos, Gabpa, Pecam1, Irf7, Mpeg1, Crtac1, Aim2

Caption: Interaction networks of mRNA–miRNA and mRNA–TF. (a) The mRNA–miRNA interaction network illustrates regulatory relationships between key genes and their associated miRNAs. Purple circles represent mRNA molecules, while green rectangles indicate miRNAs predicted to interact with them, supported by evidence from at least three independent platforms. (b) The mRNA–TF interaction network depicts transcriptional regulation of key genes. Purple circles represent mRNA molecules, while orange rectangles indicate TFs predicted to regulate them. (c) A functional association network generated by GeneMANIA platform (http://genemania.org), illustrating relationships between key genes and other genes with similar functions. The inner circle contains eight key genes, while the outer circle displays functionally related genes identified through coexpression, protein–protein interactions, and pathway analyses. Edges colors represent different types of predicted associations. TF, transcription factor
